EC 1.14.12.13: 2-halobenzoate 1,2-dioxygenase

Reaction catalysed:
- a 2-halobenzoate + NADH + O2 + H(+) = a halide anion + catechol + CO2 + NAD(+)
Other names: 2-chlorobenzoate 1,2-dioxygenase
Comments:
- A multicomponent enzyme system composed of a dioxygenase component and an electron transfer component.
- The latter contains FAD.
- The enzyme, characterized from the bacterium Burkholderia cepacia 2CBS, has a broad substrate specificity.
- Substrates include 2-fluorobenzoate, 2-chlorobenzoate, 2-bromobenzoate, and 2-iodobenzoate, which are processed in this order of preference.
Class: Oxidoreductases (EC 1.-.-.-) > Acting on paired donors, with incorporation or reduction of molecular oxygen. The oxygen incorporated need not be derived from O2 (EC 1.14.-.-) > With NADH or NADPH as one donor, and incorporation of two atoms of oxygen into one donor (EC 1.14.12.-)
Rhea reactions: 2-chlorobenzoate + NADH + O2 + H(+) = catechol + chloride + CO2 + NAD(+) (RHEA:21652); a 2-halobenzoate + NADH + O2 + H(+) = a halide anion + catechol + CO2 + NAD(+) (RHEA:53736)
Cofactors recorded on its proteins: [2Fe-2S] cluster (1), Fe(2+) (1)
Pathways recorded on its proteins:
- Xenobiotic degradation; benzoate degradation via CoA ligation (2)

Swiss-Prot proteins (2 in 1 organisms):
- Burkholderia cepacia (Pseudomonas cepacia): cbdA (Q51601), cbdB (Q51602)
